iACB23LX: Novel high-quality model of A. baumannii ATCC 17978 (BioModels MODEL2309120001): Citrate cycle (TCA cycle)
Organism: Acinetobacter baumannii ATCC 17978
9 reactions and 11 genes.

1. Oxoglutarate dehydrogenase (dihydrolipoamide S-succinyltransferase), EC 2.3.1.61
   CoA + S Succinyldihydrolipoamide C12H20NO4S2 => Dihydrolipoamide + Succinyl-CoA + H+  (cytosol)
   Genes: YP_001085731.1

2. Pyruvate dehydrogenase (dihydrolipoamide) reversible, EC 2.3.1.12, 2.3.1.168
   S-Acetyldihydrolipoamide + CoA <=> Acetyl-CoA + Dihydrolipoamide  (cytosol)
   Genes: YP_001084730.1 or YP_001086318.1

3. Citrate synthase, EC 2.3.3.1, 2.3.3.16, 2.3.3.3
   Acetyl-CoA + H2O + Oxaloacetate => Citrate + CoA + H+  (cytosol)
   Genes: YP_001085725.1

4. Aconitase (half-reaction A, Citrate hydro-lyase), EC 4.2.1.3
   Citrate <=> Cis-Aconitate + H2O  (cytosol)

5. Aconitase (half-reaction B, Isocitrate hydro-lyase), EC 4.2.1.3
   Cis-Aconitate + H2O => Isocitrate  (cytosol)
   Genes: YP_001085156.1

6. Succinyl-CoA synthetase (ADP-forming), EC 6.2.1.5
   ATP + CoA + Succinate <=> ADP + Phosphate + Succinyl-CoA  (cytosol)
   Genes: YP_001085733.1 and YP_001085734.1

7. Fumarase, EC 4.2.1.2
   Fumarate + H2O <=> L-Malate  (cytosol)
   Genes: YP_001083537.1 or YP_001085015.1

8. Malate dehydrogenase, EC 1.1.1.299, 1.1.1.37
   L-Malate + NAD+ <=> H+ + NADH + Oxaloacetate  (cytosol)
   Genes: YP_001086024.1

9. Phosphoenolpyruvate carboxykinase (GTP), EC 4.1.1.32
   GTP + Oxaloacetate => CO2 + GDP + Phosphoenolpyruvate  (cytosol)
   Genes: YP_001085686.1